Reaction: 3-keto-beta-D-galactose + beta-D-glucose = H2O
Not balanced or not checked.
Compounds:
- 3-keto-beta-D-galactose (MNXM1103441; chebi:27453), C6H10O6, charge 0, SMILES O=C1[C@@H](O)[C@H](O)O[C@H](CO)[C@@H]1O
- beta-D-glucose (MNXM1364060; chebi:15903), C6H12O6, charge 0, SMILES OC[C@H]1O[C@@H](O)[C@H](O)[C@@H](O)[C@@H]1O
- H2O (WATER; mnx:WATER), H2O, charge 0, SMILES [H]O[H]

The same reaction in each source database:
- ModelSEED: H2O = beta-D-Glucose + 3-Keto-beta-D-galactose

Names: beta-galactosidase
EC numbers: 3.2.1.23 (beta-galactosidase)
Source identifiers: ModelSEED rxn07064
MetaNetX MNXR135478
